HMGB1P3 (Homo sapiens): relations recorded in Comparative Toxicogenomics Database

HMGB1P3 is affected by S-(1,2-dichlorovinyl)-L-cysteine [PMID 35811015]; lipopolysaccharide [PMID 35811015].